MNXR197473: reaction in the MetaNetX namespace

Reaction: S-adenosyl-L-homocysteine + precorrin-7 + CO2 + H(+) = S-adenosyl-L-methionine + precorrin-6B
Mass and charge balanced.
Compounds:
- S-adenosyl-L-homocysteine (MNXM1102167; chebi:57856), C14H20N6O5S, charge 0, SMILES NC1=NC=NC2=C1N=CN2[C@@H]1O[C@H](CSCC[C@H]([NH3+])C(=O)[O-])[C@@H](O)[C@H]1O
- precorrin-7 (MNXM1372591; chebi:71490), C44H52N4O14, charge -6, SMILES CC1=C(CCC(=O)[O-])C2=N[C@@]1(C)CC1=C(CCC(=O)[O-])[C@](C)(CC(=O)[O-])C(=[NH+]1)/C=C1\N[C@@](C)([C@@H]3N=C(C2C)[C@](C)(CCC(=O)[O-])[C@H]3CC(=O)[O-])[C@@](C)(CC(=O)[O-])[C@@H]1CCC(=O)[O-]
- CO2 (MNXM13; chebi:16526), CO2, charge 0, SMILES O=C=O
- H(+) (MNXM1; mnx:PROTON), H, charge 1, SMILES [H+]
- S-adenosyl-L-methionine (MNXM1363767; chebi:59789), C15H23N6O5S, charge 1, SMILES C[S+](CC[C@H]([NH3+])C(=O)[O-])C[C@H]1O[C@@H](N2C=NC3=C2N=CN=C3N)[C@H](O)[C@@H]1O
- precorrin-6B (MNXM729283; chebi:58532), C44H50N4O16, charge -6, SMILES C[C@@]1(CC(=O)[O-])C2=NC(=C1CCC(=O)[O-])C[C@]1(C)[NH2+]/C(=C\C3=N[C@H]([C@H](CC(=O)[O-])[C@@]3(C)CCC(=O)[O-])[C@]3(C)[NH2+]/C(=C\2)[C@@H](CCC(=O)[O-])[C@]3(C)CC(=O)[O-])C(CCC(=O)[O-])=C1CC(=O)[O-]

The same reaction in each source database:
- MetaCyc RXN-13824: S-adenosyl-L-methionine + precorrin-6B + H+ => precorrin-7 + S-adenosyl-L-homocysteine + CO2
- Rhea 35383: precorrin-6B + S-adenosyl-L-methionine = precorrin-7 + S-adenosyl-L-homocysteine + CO2 + H(+)
